LINC01798 (Homo sapiens): relations recorded in Comparative Toxicogenomics Database

LINC01798 is affected by Aflatoxin B2 alpha [PMID 30157460]; benzo[a]pyrene [PMID 30157460]; triclosan [PMID 30510588].